Enzyme: beta-lysine N6-acetyltransferase
EC 2.3.1.264
Class: Transferases > Acyltransferases > Transferring groups other than aminoacyl groups
Systematic name: acetyl-CoA:(3S)-3,6-diaminohexanoate N6-acetyltransferase
Also called: ablB (gene name)

## Reaction
  acetyl-CoA + (3S)-3,6-diaminohexanoate = CoA + (3S)-6-acetamido-3-aminohexanoate

## Reactions in KEGG
  Acetyl-CoA + (3S)-3,6-Diaminohexanoate <=> CoA + (3S)-6-Acetamido-3-aminohexanoate (R11701)

## Substrates
  acetyl-CoA; (3S)-3,6-diaminohexanoate

## Products
  CoA; (3S)-6-acetamido-3-aminohexanoate

## Comment
  The enzyme is found in some methanogenic archaea and bacteria. In archaea it is induced under salt stress. The product, N6-acetyl-beta-L-lysine, serves as a compatible solute, conferring high salt resistance on the producing organisms.

## Orthologs
  beta-lysine N6-acetyltransferase (ablB, K21935)

## History
  EC 2.3.1.264 created 2017

## References
  Pfluger K et al. Lysine-2,3-aminomutase and beta-lysine acetyltransferase genes of methanogenic archaea are salt induced and are essential for the biosynthesis of Nepsilon-acetyl-beta-lysine and growth at high salinity. Appl Environ Microbiol 69:6047-55 (2003) PMID:14532061
  Muller S et al. Bacterial abl-like genes: production of the archaeal osmolyte N(epsilon)-acetyl-beta-lysine by homologous overexpression of the yodP-kamA genes in Bacillus subtilis. Appl Microbiol Biotechnol 91:689-97 (2011) PMID:21538109
